LRRC59 (Homo sapiens): relations recorded in Comparative Toxicogenomics Database
Pathway Commons computed the links between genes from records about chemicals. Many just mean that two genes share a chemical or a treatment in the cited papers.

LRRC59 has its expression controlled by FGF2 [PMID 37664457]; INS [PMID 28628672]; PIK3CA [PMID 20453058].
LRRC59 has its state changed by ALDH2 [PMID 20043646, 25263579]; APP [PMID 17964426, 20043646]; BGN [PMID 20043646, 35234341]; CP [PMID 12572680, 20043646]; OGA; OTUB1 [PMID 20043646, 35234341]; SLC7A11 [PMID 20043646, 35234341].
LRRC59 is affected by 17beta-estradiol [PMID 31614463]; 17beta-hydroxy-5alpha-androstan-3-one [PMID 29581250]; 2,2',4,4'-Tetrabromodiphenyl ether [PMID 31675489]; 2,4,6-tribromophenol [PMID 31675489]; 3-isobutyl-1-methyl-7H-xanthine [PMID 28628672]; 4,4'-sulfonyldiphenol [PMID 34186270]; 4-hydroxynon-2-enal; Arsenic Trioxide [PMID 25419056]; Bisphenol B [PMID 34186270]; CGP 52608 [PMID 28238834]; FR900359 [PMID 37730182]; N(alpha)-methyl-L-tryptophan [PMID 31054353]; bisphenol A [PMID 21786754, 29275510, 30903817, 32145629, 33670352]; bisphenol F [PMID 28628672]; cadmium atom [PMID 35301059]; cisplatin [PMID 27392435]; copper(II) oxide [PMID 25470785]; cyclosporin A [PMID 20106945]; dexamethasone [PMID 28628672]; doxorubicin [PMID 29803840]; enzyme inhibitor [PMID 23301498]; formaldehyde [PMID 23649840]; indometacin [PMID 28628672]; ivermectin [PMID 32959892]; methylisothiazolinone [PMID 31629900].
LRRC59 is affected by nickel atom [PMID 24768652, 25583101]; paracetamol [PMID 25704631]; ribonucleotide; valproic acid [PMID 23179753].
LRRC59 is in a complex with RORA.